Relations of Homo sapiens SLC9B2 in Comparative Toxicogenomics Database, through Pathway Commons
Gene-to-gene relations here were derived automatically, often by joining two papers through a shared chemical. They need not mean that one gene acts on the other.

SLC9B2 changes the state of CASP3 [PMID 18000046, 33516933]; FGF2 [PMID 18000046, 26800359]; SV2C [PMID 18000046, 30016653].
SLC9B2 controls production of sodium chloride [PMID 18000046].
SLC9B2 has its expression controlled by NOG [PMID 27188386].
SLC9B2 is affected by 17beta-estradiol [PMID 31614463]; Aflatoxin B2 alpha [PMID 30157460]; acrylamide [PMID 28959563, 32763439]; aflatoxin B1 [PMID 21632981, 27153756, 30157460]; all-trans-retinoic acid [PMID 33167477]; atrazine [PMID 22378314]; belinostat [PMID 26272509, 27188386]; benzo[a]pyrene [PMID 30157460]; benzo[e]pyrene [PMID 30157460]; bisphenol A [PMID 25181051, 29275510, 30816183, 31715268, 32528016, 34947998]; caffeine [PMID 35688186]; copper(II) sulfate [PMID 19549813]; dorsomorphin [PMID 27188386]; doxorubicin [PMID 29803840]; entinostat [PMID 26272509, 27188386]; gallic acid [PMID 34408198]; methapyrilene [PMID 30157460]; nickel atom [PMID 24768652]; panobinostat [PMID 26272509, 27188386]; paracetamol [PMID 25704631]; phenylmercury acetate [PMID 26272509, 27188386]; phloretin [PMID 18000046]; sunitinib [PMID 31533062]; trichostatin A [PMID 24935251]; valproic acid [PMID 23179753, 24383497, 24935251, 25979313, 26272509, 27188386 and 2 more].
SLC9B2 is affected by vorinostat [PMID 27188386].